Deoxyribose-phosphate aldolase (gene DEOC, UniProt Q1JF38, HMDBP12286); also called DERA, 2-deoxy-D-ribose 5-phosphate aldolase, Phosphodeoxyriboaldolase, Deoxyriboaldolase

Organism: Streptococcus pyogenes MGAS10270
EC: 4.1.2.4
Specific function: Catalyzes a reversible aldol reaction between acetaldehyde and D-glyceraldehyde 3-phosphate to generate 2-deoxy-D-ribose 5-phosphate.
Domains: DeoC (PF01791)

Associated metabolites
2-Deoxy-D-ribose

Pathways
2-deoxy-D-ribose 1-phosphate degradation; pentose phosphate pathway

Gene Ontology
Biological process: carbohydrate catabolic process; deoxyribonucleotide catabolic process; deoxyribose phosphate catabolic process
Cellular component: cytoplasm
Molecular function: deoxyribose-phosphate aldolase activity

References
PMID 16636287